A drug

[Properties]
  Formula: C102H172N36O32S7
  Exact mass: 2637.0983
  Mol weight: 2639.15
  Type: Peptide Modified peptide
  Sequence: Cys Lys Gly Lys Gly Ala Lys Cys Ser Arg Leu Met Tyr Asp Cys Cys Thr Gly Ser Cys Arg Ser Gly Lys Cys (Disulfide bridge: 1-16, 8-20, 15-25)

[Efficacy]
  Analgesic, Anti-inflammatory, Neuroprotectant, Calcium channel blocker

[Targets]
  CACNA1B

[Pathways of the targets]
  Calcium signaling pathway (hsa04020)

[Interactions]
  Drug interaction

[Class]
  Cardiovascular agent
  DG01575  Calcium channel blocker
  DG01572  Calcium channel N type blocker

Name of this drug: Ziconotide (USAN/INN)
KEGG drug D06363
Also called: Prialt (TN)

[Classification]
  Anatomical Therapeutic Chemical (ATC) classification > N NERVOUS SYSTEM > N02 ANALGESICS > N02B OTHER ANALGESICS AND ANTIPYRETICS > N02BG Other analgesics and antipyretics > N02BG08 Ziconotide
  Drug groups > Cardiovascular agent > DG01575  Calcium channel blocker > DG01572  Calcium channel N type blocker > DG00832  Ziconotide
  Target-based classification of drugs > Ion channels > Voltage-gated ion channels > Calcium channels > CACNA1B

[Comment]
  omega-Conotoxin analog
  Treatment of and brain ischemia
  ATC code: N02BG08
  Chemical structure group: DG00832
  Product (DG00832): D08686<US>

[Cross-references]
  CAS: 107452-89-1
  PubChem: 47208020
